Longifolene
KEGG compound C09699

## Properties
Formula: C15H24
Exact mass: 204.1878
Mol weight: 204.35

## Reactions
trans,trans-Farnesyl diphosphate <=> Longifolene + Diphosphate (R08542, EC 4.2.3.58)

## Pathways
Sesquiterpenoid and triterpenoid biosynthesis (map00909)
Metabolic pathways (map01100)

## Classification
Lipids > PR  Prenol lipids > PR01 Isoprenoids > PR0103 C15 isoprenoids (sesquiterpenes) > PR010350 Longifolane sesquiterpenoids
Phytochemical compounds > Terpenoids > Sesquiterpenoids (C15) > Humulenes

## Cross-references
CAS: 475-20-7
PubChem: 11889
ChEBI: 6530
KNApSAcK: C00003162
J-GLOBAL: J12.093F
